# YAP5 regulon

Organism: Saccharomyces cerevisiae S288c
Source: YEASTRACT+
Targets: 1398 genes: 536 with DNA binding evidence, 953 with expression evidence, 91 with both
Sign: positive means that the factor raises the gene's expression

Chip-on-chip (direct evidence; Harbison 2004, PMID 15343339). Strain S288c. Genes bound (4):
RAD34, HGH1, DAP2, AFG2

Chip-on-chip (direct evidence; Tan 2008, PMID 18287073). Strain S288c. Condition: SC medium + MMS (methylmethanesulfonate). Genes bound (20):
COS111, DUR12, FIG2, TRP4, DSE1, ADE57, YGR079W, CUE2, GAP1, IFH1, YLR255C, CTS1, YLR460C, SNZ2, ADE12, PBI2, SER1, RLM1, TDA6, ARR2

RT-PCR - wt vs mutant promoter sequence (direct evidence; Li 2011, PMID 21917924). Strain S288c. Condition: Iron exposure. Genes positively regulated (1):
GRX4

ChIP (direct evidence; Li 2011, PMID 21917924). Strain S288c. Condition: Iron exposure. Genes bound (1):
TYW1

ChIP (direct evidence; Pimentel 2012, PMID 22616008). Strain BY4742. Condition: 15 min SC growth with 2 mM FeSO4. Genes bound (1):
GRX4

ChIP-exo (direct evidence; Rossi 2021, PMID 33692541). Strain BY4741. Condition: YPD medium, 25.C. Genes bound (11):
TEF2, SRD1, GRX4, TMT1, TPO1, ISA1, MSC3, CCC1, RKM1, TYW1, TEF1

Chip-on-chip (direct evidence; Lee 2002, PMID 12399584). Strain S288c. Condition: YPD medium; mid-log phase. Genes bound (199):
PHO3, EXO84, ATG42, YCL068C, HMLALPHA2, YCL065W, YCL046W, MATALPHA2, PAU3, RDS1, WHI4, ARF1, CMR1, BPL1, IWR1, YDL114W, RPS16B, TSR1, RAD28, MIX14, MRH1, CDC37, MNN10, PAM1, BTT1,
DIN7, UTP4, YCG1, KEI1, DXO1, CTS2, ATP17, GPI17, YDR442W, UTP6, UGO1, PAU10, YDR543C, YDR544C, YEL075C, YEL074W, RPL12A, MIT1, ALD5, SLX8, GRX4, YFL064C, YFL063W, COS4, EPL1,
PES4, COX4, CDC20, YGL108C, VPS73, PAN2, SPC105, DBF2, YGR117C, RPL24B, CCM1, ERG1, YGR176W, QCR9, YHB1, MGA1, PUP2, COS6, YHL049C, COS8, YHL041W, OCA5, QCR10, NEL1, BRL1,
RRF1, NAM8, MSR1, RPL42B, SMN1, RPS4B, YIL177C, YIL174W, AIM20, MLP2, RPL16A, TAO3, MET18, SGA1, FAF1, YIR020C, YJL225C, RPS22A, BUD19, CIS3, RPA34, RPS21B, VPS55, YJR071W, JSN1,
BUD4, RSF2, COS5, YKL225W, COY1, YKL177W, CSE4, TIF1, YLL067C, YLL066C, YLL065W, AYT1, ISA1, FRE8, SEN2, YLR162W, ENT2, CCC1, VMA6, PAU4, YLR463C, YLR465C, YRF1-4, YRF1-5, YML133C,
CTK3, TAF13, RPL6A, TEM1, RPS1B, AIM32, TSA1, RPS18B, YML6, SEC14, ERG29, YMR135W-A, RPL13B, PAH1, GAS3, PAU19, YRF1-6, YNL338W, YNL337W, YTP1, MFA2, RPL16B, YNL058C, OCA2, IDP3,
ZNG1, ALG12, PAU6, PSF3, RPL18A, MSN1, IFM1, AHC1, YOR024W, HST3, RUP1, SFL1, RPL33B, DFR1, YOR268C, PAC1, YOR292C, SFG1, YOR318C, YRF1-7, IQG1, TYW1, FRK1, UME1, RNY1,
RPS6A, PMA2, VTC3, CTF19, JID1, MRL1, NAT3, NCE102, ARR3, AI1, AI5_BETA, BI3, BI4, YBL111C, YBL109W, ECM13, SCO1, CHS2, MUM2, YJL043W, MHP1, YCL074W, YCL075W, YNCO0011W

Chip-on-chip (direct evidence; Horak 2002, PMID 12464632). Strain S288c. Condition: YPD medium; mid-log phase. Genes bound (114):
FES1, ALG1, TKL2, PGI1, KTR4, SLX1, GPX2, VBA3, SRO9, MXR2, YCR022C, RPS14A, TAF2, THR4, UGA3, DHH1, RXT3, SSY1, YDR203W, ADK1, YDR271C, SUR2, PRO1, VPS74, DIT1,
CAD1, RIP1, ICL1, PTP3, PUP3, RAD51, RTT105, SLX8, RTR1, RAD4, ISC10, FMP10, SNO3, SEC53, FRS2, PAU5, VTC2, ATG18, RRT5, LYS5, YGR139W, PEX35, XKS1, SKI6, ARG4,
KIC1, PEX28, YIL092W, RNR3, BAR1, CFD1, YJL107C, SUI2, TRP3, RRN3, YKL102C, HSL1, YPF1, SPT23, YKR041W, PXL1, YLL065W, RIC1, ALT1, YLR217W, MAP1, BOP2, COQ11, ATG33, VPS9,
YMD8, AAC1, MME1, RPS10B, DSK2, ERR3, YRF1-6, YNL338W, YNL337W, MCK1, HCH1, FPR1, YNL092W, SFB2, MRPS12, COS10, PAU6, VPS68, LAG2, YOR097C, RGS2, BFR1, YOR385W, PAU22, IPL1,
PHO85, GLN1, TKL1, YPR172W, BDH2, ACS1, BUD14, KTD1, YAR064W, SSA3, YBL044W, PDR3, CSG2, YAR009C

Chip-on-chip (direct evidence; Horak 2002, PMID 12464632). Strain S288c. Genes bound (74):
TEF2, BEM1, MCM7, GFD2, STE50, BPH1, STE7, RPL31A, COQ4, SIR4, GLO2, CFT1, FRQ1, RRT13, SHC1, RPL23B, EMP65, FAU1, SNZ3, GAT1, ROG3, PEX14, CBF2, SBE22, YJL225C,
IME2, MHO1, SRY1, JEN1, UBA1, SSH4, RAM2, UTH1, SRL3, YLL067C, YLL066C, XDJ1, SEC22, RSC2, YLR460C, PAU4, YML133C, COS3, YML096W, COG8, DAK1, YMR082C, ADH3, MLH1, PEP5,
FCP1, COS1, MRPS18, NST1, ALG11, YOL024W, LEU9, YOR199W, PHR1, YRF1-7, RKM1, TRM44, VMA13, BDH1, FLC2, ADE1, DFP2, YAR047C, FLO1, YAR066W, ECM13, DSF2, YLR035C-A, YBL005W-A

Chip-on-chip (direct evidence; Harbison 2004, PMID 15343339). Strain S288c. Condition: YPD medium; mid-log phase. Genes bound (86):
HMLALPHA2, HMLALPHA1, YCL065W, MATALPHA2, MATALPHA1, YCR041W, ADH7, AAD3, WHI4, IWR1, YDL114W, RPS16B, RPL13A, UTP6, RPS18A, YDR543C, YDR544C, YRF1-1, YEL075C, YEL074W, YER189W, YRF1-2, YFL065C, YFL064C, YFL063W,
COS4, VPS73, RPL28, RPL24B, GPC1, YRF1-3, YHL049C, COS8, BRL1, RTC3, MSR1, RPL42B, CHS7, YIL177C, YIL175W, YIL174W, RPL16A, TAO3, MET18, RPL2B, YJL225C, RPS22A, RPL39, BUD19, RPS21B,
YJL135W, LCB3, VPS55, YLL066C, YLL065W, YLR462W, YLR463C, YLR464W, YLR465C, YRF1-4, YRF1-5, YML133C, COS3, YMR135W-A, YRF1-6, YNL338W, YNL337W, COS1, ZNG1, ALG12, YOR318C, HSH49, YRF1-7, RPS6A, NAT3,
RPS23B, YPR202W, YPR203W, YBL113C, YBL112C, YBL111C, YBL109W, MUM2, MHP1, YEL076C, YEL076C-A

Chip-on-chip (direct evidence; Workman 2006, PMID 16709784). Strain S288c. Genes bound (79):
EMC1, HSP30, ADH7, AAD3, WHI4, CLB3, IWR1, YDL114W, PRM7, SWI5, BTT1, MGP12, INM2, UTP6, RPS18A, RMT2, YRF1-1, YEL075C, MAG1, YER189W, YRF1-2, SNF4, VPS73, RPL28, PAN2,
SPC105, SCW11, PUP2, ENO1, BRL1, PUT2, RRF1, MSR1, TAO3, MET18, XBP1, FMP33, FBP26, LIA1, PTR2, YLL066C, NFG1, EMP46, TOS4, RPL37A, HRD3, YLR462W, RPL6A, GLO1, LAF1,
ALD3, PAI3, YRF1-6, COS1, EGT2, RPC19, ZNG1, ALG12, MVD1, DSE4, REX4, AVO1, CYT1, CDC21, HSH49, CIR2, GRX5, RRP12, CTR1, YPR202W, RFA1, YBL111C, PAU9, MIX23, FMP23,
IKS1, MHP1, BET4, YER188C-A

Chip-on-chip (direct evidence; Tan 2008, PMID 18287073). Strain S288c. Condition: SC medium + CDDP (cis-diamminedichloroplatinum ). Genes bound (60):
YBR116C, VVS1, CIT2, HBT1, GPM2, PST2, ATO3, MFA1, HSP31, HSP12, ARO5, NQM1, CTT1, SOL4, GND2, ARG4, YHR033W, OM45, GTT1, ASG7, NCA3, ILV3, RPS4A, PIR3, MCR1,
PLN1, MTD1, SHM2, SYM1, YLR252W, YLR297W, ADE13, MSC1, ARG7, YMR090W, SNZ1, ADE17, ALD3, SIP18, GCV2, YMR196W, ADE4, NNR1, EGO4, HPF1, MDH2, ARG1, DDR2, ADE2, RDL1,
UIP4, GCV3, ADE1, BNA4, RRT1, UGA2, YRO2, HSP26, ARG3, SDH9

Western blot - wt vs TF mutant (indirect evidence; Mollapour 2004, PMID 15334557). Strain S288c. Condition: Sorbic acid stress. Genes positively regulated (1):
PDR12

lacZ - wt vs TF mutant (indirect evidence; Li 2008, PMID 18070921). Strain S288c. Condition: Minimal medium; mid-log phase. Genes positively regulated (1):
CCC1

Microarray analysis - wt vs TF mutant (indirect evidence; Reimand 2010, PMID 20385592). Strain S288c. Condition: YPD medium; mid-log phase. Genes positively regulated (2):
YDR034C-D, YGR161C-D

Microarray analysis - wt vs TF mutant (indirect evidence; Li 2011, PMID 21917924). Strain S288c. Condition: Iron exposure. Genes positively regulated (3):
PHO3, YHB1, GDH1

Microarray analysis - WT vs TF Deletion (indirect evidence; Li 2011, PMID 21917924). Strain DY150-del-ccc1. Condition: Cells were grown overnight in CMM and then incubated with or without 500 μm ferrous iron for another 2 h. Genes positively regulated (2):
GRX4, TYW1

Microarray analysis - wt vs TF mutant (indirect evidence; Pimentel 2012, PMID 22616008). Strain BY4742. Condition: 20 min SC growth with 2 mM FeSO4. Genes negatively regulated (21):
TBS1, SOL2, COI1, NUP157, SLX8, YFL067W, AGP3, MDJ1, SLD3, PEX35, YHR131C, NTA1, CIS1, MRX6, POP3, YOR019W, OSW1, PPT2, TEL1, YBR032W, YIL082W-A

Microarray analysis - wt vs TF mutant (indirect evidence; Pimentel 2012, PMID 22616008). Strain BY4742. Condition: 20 min SC growth with 2 mM FeSO4. Genes positively regulated (11):
MMS21, DST1, YGR126W, PET309, CDC45, URA10, MNT4, ARG1, NGL1, ESC8, PET112

RT-PCR - wt vs TF mutant (indirect evidence; Pimentel 2012, PMID 22616008). Strain BY4742. Condition: SC growth with 15 mM FeSO4. Genes positively regulated (1):
GRX4

RT-PCR - wt vs TF mutant (indirect evidence; Pimentel 2012, PMID 22616008). Strain BY4742. Condition: SC growth with 2 mM FeSO4. Genes positively regulated (1):
GRX4

RT-PCR - wt vs TF mutant (indirect evidence; Pimentel 2012, PMID 22616008). Strain BY4742. Condition: SC growth with 5 mM FeSO4. Genes positively regulated (1):
GRX4

Western blot - wt vs TF mutant (indirect evidence; Pimentel 2012, PMID 22616008). Strain BY4742. Condition: SC growth with 15 mM FeSO4. Genes positively regulated (1):
GRX4

Western blot - wt vs TF mutant (indirect evidence; Pimentel 2012, PMID 22616008). Strain BY4742. Condition: SC growth with 5 mM FeSO4. Genes positively regulated (1):
GRX4

lacZ - wt vs TF mutant (indirect evidence; Pimentel 2012, PMID 22616008). Strain BY4742. Condition: 30 min SC growth with 2 mM FeSO4. Genes negatively regulated (1):
TIS11

lacZ - wt vs TF mutant (indirect evidence; Pimentel 2012, PMID 22616008). Strain BY4742. Condition: SC growth. Genes positively regulated (1):
TIS11

RT-PCR - wt vs TF mutant (indirect evidence; Pimentel 2012, PMID 22616008). Strain BY4742. Condition: SC medium. Genes positively regulated (1):
CCC1

RT-PCR - wt vs TF mutant (indirect evidence; Pimentel 2012, PMID 22616008). Strain BY4742. Condition: 20 min SC growth with 2 mM FeSO4. Genes positively regulated (1):
CCC1

RT-PCR - wt vs TF mutant (indirect evidence; Pimentel 2012, PMID 22616008). Strain BY4742. Condition: 5 min SC growth with 2 mM FeSO4. Genes positively regulated (1):
CCC1

RT-PCR - wt vs TF mutant (indirect evidence; Pimentel 2012, PMID 22616008). Strain BY4742. Condition: SC growth. Genes positively regulated (1):
FET3

lacZ - wt vs TF overexpression (indirect evidence; Li 2012, PMID 22915593). Strain S288c. Condition: Absence of methionine. Genes positively regulated (1):
CCC1

lacZ - wt vs TF overexpression (indirect evidence; Li 2012, PMID 22915593). Strain S288c. Condition: YPD medium; mid-log phase. Genes positively regulated (1):
CCC1

Luciferase - wt vs TF mutant (indirect evidence; Rietzschel 2015, PMID 25368382). Strain S288c. Condition: Yap5-Cterminal Myc-tag variants in which the cysteine residues of the n-CRD (N1 to N4) or the c-CRD (C1 to C3) were substituted by alanine (or serine in N4) either alone or in combination were expressed in DELTAyap5 cells. Transcriptional activities of the indicated full-length Yap5 variants were determined in DELTAyap5 cells harboring reporter plasmid pYRE-LUX (hybrid promoter that consists of the tw. Genes positively regulated (1):
CCC1

RT-PCR - wt vs TF mutant (indirect evidence; Cahyani 2015, PMID 25421713). Strain S288c. Condition: exponential. Genes negatively regulated (1):
RPA135

RT-PCR - wt vs TF mutant (indirect evidence; Mfarej 2020, PMID 33373396). Strain BY4741. Condition: YPD medium, 23.C, 3h hidroxyurea 200mM (DNA damage inducer). Genes positively regulated (1):
ECO1

RT-PCR - wt vs TF mutant (indirect evidence; PMID 38467538). Strain H3. Condition: SC medium + 0.8mM H2O2. Genes negatively regulated (1):
AIF1

Microarray analysis - WT vs TF Deletion (indirect evidence; Reimand 2010, PMID 20385592). Strain BY4741; S288C; R1158. Condition: Standard YPD conditions Dataset ewxtracted from The Longhorn Array Database (LAD). Transcription factor gene deletion. Genes negatively regulated (81):
MBA1, PCH2, CWH36, RPS14A, RRP42, YDL086W, RPS16B, RPP1A, RPS29B, RPS13, RPA14, YDR157W, PHM6, RPB7, RPL12B, HYP2, SNU13, HMF1, VTC1, RPL2A, AGA2, YGR064W, YCH1, RPL14B, QCR10,
SPL2, RPL16A, MMF1, SEC11, HYR1, ELO1, RPS22A, VPS55, RPA12, TMH11, ACP1, RPL14A, TRX1, RFU1, BOS1, CCW12, TML25, YLR140W, ASP3-1, UPS1, YLR230W, RPS28B, MRPL15, RPL6A, SML1,
RCH1, YMR122C, PKR1, RPL20A, YMR245W, AAH1, FPR1, TOM7, RPL9B, YNL046W, YNR061C, RIB4, IZH4, RPS15, HTZ1, IZH2, RPB8, TIM18, RPS12, VMA11, NIP7, YPL142C, SEC62, GRX5, YOP1,
YPR044C, NHP6A, YPR053C, YPR063C, YPR071W, RPL23A

Microarray analysis - WT vs TF Deletion (indirect evidence; Reimand 2010, PMID 20385592). Strain BY4741; S288C; R1158. Condition: Standard YPD conditions Dataset ewxtracted from The Longhorn Array Database (LAD). Transcription factor gene deletion. Genes positively regulated (65):
ISW1, PGS1, YCR018C-A, MRPL11, GLT1, YDR034C-A, UME6, YDR340W, HLR1, YER138W-A, YFL068W, YFL067W, YFR006W, SMC2, AFT1, YHL050C, ARG4, YCK1, YHR145C, YHR219W, YIL060W, YAP5, LSM1, VPS1, DAL80,
FRA1, KIN2, YLR152C, YLR345W, SPP382, MAG2, ERO1, MSN2, HSC82, GYL1, YRF1-6, SLA2, YDJ1, SEC12, MDM20, GAL11, YOL035C, STI1, HIR2, WHI2, UFE1, BFR1, SCD5, PHR1, YRF1-7,
CUB1, HSP82, BRO1, GCR1, SWI1, SEC8, YBL112C, YBL107W-A, PIN4, YDR365W-B, YJR027W, YOR343W-B, YPL257W-B, YGR161W-B, YLR410W-B

Microarray analysis - wt vs TF mutant (indirect evidence; Pimentel 2012, PMID 22616008). Strain BY4742. Condition: 60 min SC growth with 2 mM FeSO4. Genes positively regulated (102):
SEO1, TDA8, MMS4, IML3, PCH2, THI2, FYV5, ADY2, MLG1, INM2, DIT1, ECM11, MMS21, YEL008W, SPC25, MAM1, SWI4, HXT10, ECO1, YGL258W-A, POX1, ARO5, YGR035C, PDC6, YGR126W,
TPO2, PXP3, YHR112C, ANS1, PEX18, ROF1, SPO22, PRM2, MND2, YJL218W, ASG7, ROQ1, SET4, ABM1, DMO1, RMA1, UTP30, AQY2, RNP1, YLR161W, YLR162W, RSO55, REC102, RIF2, PEX9,
CSI1, YMR084W, SRT1, SPG4, YMR265C, YMR317W, HXT14, POP3, ELA1, YNL194C, KAR1, YNL095C, BDS1, FRE7, PPM2, TIR4, VAM10, SKI7, BAG7, MPC54, CIN1, HAP5, HSP32, PLC1, YPL205C,
PRM3, SET6, MEI5, YPL077C, YTA6, SRL4, SMA1, RRG8, MMS1, BI4, Q0255, COX3, GDH3, YAR066W, BRN1, AAR2, IAI11, EDS1, TSC3, SDH9, LOH1, YDR170W-A, YDR210C-C, YDR210W-A, YDR261C-C,
YJL114W, YOL103W-A

Microarray analysis - WT vs TF Deletion (indirect evidence; Pimentel 2012, PMID 22616008). Strain BY4742. Condition: Grown in synthetic media (SC: 0.67% ammonium sulphate-yeast nitrogen base without amino acids, 2% glucose, supplemented with the appropriate selective amino acids). Early log-phase cultures (A600=0.4) were exposed to 2mM of FeSO4 for 60 min. Transcription factor gene deletion. Genes positively regulated (268):
NHP6B, YBR116C, AGP2, DER1, MCM7, DUR12, SAF1, PCA1, COS2, YCL068C, GLK1, YCR022C, ADY3, YDL221W, UBX3, NDE2, THI3, YET3, STP4, MTF2, YDL038C, YDL032W, YDL026W, YDL023C, GPM2,
ATP16, RCR2, YDR015C, SED1, ARP10, APC4, PEX7, YDR199W, UPC2, RMD5, ATP5, MCM21, YFT2, ATP17, YDR401W, YDR431W, THI74, ITR1, SAM2, YDR521W, SPS2, YDR526C, QCR7, YEL077C, YEL073C,
NPR2, PRB1, UBC8, GLC3, IRC22, SBH2, SRB4, CHO1, PHM8, YER084W, MET6, UBP9, YER121W, COM2, LSM5, GRX4, YFL063W, HAC1, YFL019C, HSP12, PES4, HXK1, YGL188C, MON1, HNM1,
PNC1, ALK1, COG7, RPN14, STF2, YGR051C, MUP1, RSC1, TPC1, SHY1, BTN2, GTO1, CHO2, QCR9, SNG1, YCH1, LSC2, YGR269W, IMA1, YGR293C, QCR10, SLT2, CUP1-1, CUP1-2, HTD2,
BIG1, ORC6, YHR125W, STB5, YHR212C, YIL177C, SDP1, PFK26, YIL089W, RCI37, YKE4, VID28, NAS2, DAL4, YJL225C, YJL211C, QCR8, INO1, YJL132W, NIT2, PET130, SAG1, LSM8, OPI3, MOG1,
SOD1, YJR146W, CBT1, NNK1, SDH1, SDH3, YKL131W, SSH4, CWP1, YJU2, MIF2, AIM26, KTR2, MHT1, ENT4, NSE1, UBR2, FRE8, NRS1, RGR1, REX3, PUT1, GID11, YLR156W, YLR184W,
CCC1, YLR269C, GUF1, EXG1, NAM2, PUN1, YLR415C, ECM7, YLR463C, COS3, COQ5, TSL1, TEM1, PLB1, ARG80, SDD2, PDL32, CIN4, FDO1, YIM2, ATG16, CVM1, MME1, ALD3, YMR172C-A,
FPY1, INP1, FUS2, GAD1, HOR7, PET111, SAP30, YME2, BXI1, MRPL10, LTO1, RTC4, TEX1, MPA43, YNL195C, PSD1, YGP1, YNL146W, YNL143C, CPT1, TEP1, AQR1, COX5A, YIP3, BDP1,
NCE103, YNL028W, PBI2, ATG3, LRO1, YOL134C, GAS4, VPS68, DDR2, OPI10, YOR008C-A, CYC2, CAT5, MDM32, YRM1, GAC1, TUF1, YOR200W, MBF1, MYO2, TYE7, SNX3, ALD4, YRF1-7, ATP15,
TYW1, RNY1, YPL114W, UBP16, VPS28, PDR12, PMA2, CTF19, LSP1, CIT3, ATP20, YPR044C, UBA3, FHL1, YPR146C, NCE102, TPO3, KRE6, GPH1, QCR2, COX1, AI1, ATP8, GPB2, ACS1,
YAL037W, POP5, FUN14, TFC3, YBL077W, ECM15, SCO1, ATP3, TCM62, REG2, YRO2, ECM8, KHA1, UBX6, RTT101, YML100W-A, YRF1-8, YPL060C-A

Microarray analysis - wt vs TF mutant (indirect evidence; Pimentel 2012, PMID 22616008). Strain BY4742. Condition: 60 min SC growth with 2 mM FeSO4. Genes negatively regulated (36):
FES1, YBR138C, TVS1, LRG1, DOS2, CDC1, PDR15, SNX41, JIP4, YPI1, SAD1, SIP2, SLD3, RSM27, DIA4, YHR078W, NDC80, POR2, PCI8, AIM23, IME2, APL1, ALY1, COQ9, COX14,
SWS2, COG5, ATP23, YOL013W-A, ALE1, TPO4, CUB1, BEM4, MAK3, NOT5, FLR1

Microarray analysis - WT vs TF Deletion (indirect evidence; Pimentel 2012, PMID 22616008). Strain BY4742. Condition: Grown in synthetic media (SC: 0.67% ammonium sulphate-yeast nitrogen base without amino acids, 2% glucose, supplemented with the appropriate selective amino acids). Early log-phase cultures (A600=0.4) were exposed to 2mM of FeSO4 for 60 min. Transcription factor gene deletion. Genes negatively regulated (173):
BMT2, CNS1, TYR1, PGI1, FTH1, HPC2, ALG7, GPX2, ARO4, CHA1, CIT2, SNT1, PER1, YIH1, CSM1, YCR087C-A, GCS1, PRR2, GGC1, PAR32, CCT4, RPL35B, MCH1, APC11, MCD1,
RPL4B, EHD3, DOA4, PDC2, RRP8, ALT2, MTQ2, TRM82, NVJ3, CCT6, MSC2, CPP2, AKR1, SSF2, RQC1, TRR1, TRP4, BCP1, RRP17, TFB3, SNM1, PKH1, DLD3, PAU2, RAD23,
PRE1, CHZ1, FIR1, PRS2, RPS8B, SAK1, FTR1, PEA2, PAB1, CCA1, CDC4, LOC1, CDC14, ADH4, HXK2, MTC3, YGL185C, RMD9, SCY1, MIG1, SEC9, YGR011W, PAC10, ASN2, CBP2,
YHL037C, ARG4, RPN1, GIC1, PCL5, LRP1, GEP4, CRP1, PEX28, CDC23, CTR2, OYE2, MNL1, SSL2, CCT2, BMT5, ICE2, EFM4, RPL34B, PRP21, CPR7, PXP2, YJR124C, DBR1, RRN3,
HOT13, VPS24, IXR1, URB1, PRP40, PAP1, DBP7, SSA2, SMF3, BMT6, SLX4, SMD3, HMX1, TUB4, IRC20, RPL26A, ILV5, NMD4, MDM1, FPR3, MFT1, PIF1, TAF4, SOK2, ECM16,
HSC82, RPC31, PHO23, TCB2, NIS1, GCD10, SNI445, BSC6, IZH4, INP54, GPD2, YOL036W, DIS3, HRD1, TMA46, PDR5, YOR248W, YTM1, YOR283W, RRP36, TIM18, PRO2, DIP5, RSA1, SSE1,
MUK1, ALD6, DIG1, PUF2, SSA1, RTG3, YBL081W, PRS4, PSY4, NCL1, FUR4, OLA1, RPL4A, CST26, RPS11B, REB1, ORC2, SEC18, RPL19A, GWT1, ARG3, PRY3, LYS20

Microarray analysis - WT vs TF Deletion (indirect evidence; Pimentel 2012, PMID 22616008). Strain BY4742. Condition: Grown in synthetic media (SC: 0.67% ammonium sulphate-yeast nitrogen base without amino acids, 2% glucose, supplemented with the appropriate selective amino acids). Early log-phase cultures (A600=0.4) were exposed to 2mM of FeSO4 for 20 min. Transcription factor gene deletion. Genes negatively regulated (136):
RPB5, CNS1, ENP1, ARO4, REI1, VBA2, CHA1, HIS4, CIT2, PRR2, UFD2, NOP14, SRP14, DBP10, RAD55, TRM82, HEM1, CTA1, SUM1, BCP1, ESF1, DXO1, SXM1, HPT1, GPI19,
GIM4, TMA20, CHZ1, ALD5, DOT6, SHO1, DSE1, NSA2, FTR1, MIL1, SMC2, YGL260W, MTO1, NIF3, CLG1, PRP43, SRM1, DBP3, OLE1, SCW11, CWH41, RRP46, ASK10, UTP8, ENP2,
NSR1, YGR210C, NOP19, MES1, YTA7, TAF1, ECM34, EFM1, YHL008C, CIC1, RIX1, MNL1, CCT2, SYG1, SSM4, SQT1, MGA2, PRP21, MPP10, TMA22, YJR056C, RPA12, CPA2, HMS2, RAD27,
MAE1, PRY2, YKR073C, SSA2, SIC1, EMP70, DIP2, MMR1, NOP56, ELO3, UTP21, TSR2, PGA3, UTP14, TUB1, FET3, HSC82, RRP5, FAA4, RSN1, RRN9, UPA2, PUS4, PDR16, SRP1,
RIA1, NAF1, YNL092W, IMP4, GCD10, NOP2, DBP6, HPF1, ALR1, TRM11, SDD3, YOL050C, AHC1, BUD21, SLK19, NOC2, DFR1, MET7, SEC63, RRS1, ALA1, RPA190, DIP5, YPL162C, ISU1,
NOG1, ASN1, FUN12, MAK16, FUN30, PRS4, FUI1, URA7, YBL028C, HTA2, LOG1

Microarray analysis - WT vs TF Deletion (indirect evidence; Pimentel 2012, PMID 22616008). Strain BY4742. Condition: Grown in synthetic media (SC: 0.67% ammonium sulphate-yeast nitrogen base without amino acids, 2% glucose, supplemented with the appropriate selective amino acids). Early log-phase cultures (A600=0.4) were exposed to 2mM of FeSO4 for 20 min. Transcription factor gene deletion. Genes positively regulated (143):
EHT1, RPS6B, SDH8, GLK1, ERS1, YCR101C, INH1, LDB17, YDL124W, YET3, STP4, GPD1, OCA6, FMP16, SED1, BMH2, TVP15, HPR1, HOM2, CDC37, RTN1, PIB1, MUS81, KRE2, ITR1,
SAM2, GRX2, YEL077C, YEL073C, RIP1, CHO1, PHM8, SAH1, MET6, AVT6, YER121W, GRX4, HSP12, CMK1, HXK1, YGL188C, RPT6, PNC1, LEU1, STF2, YGR026W, FMP48, QCR9, XKS1, SNG1,
LSC2, SOL4, YRF1-3, AIM17, QCR10, VMA10, BCD1, CUP1-1, CUP1-2, EPT1, YHR138C, CHS7, POG1, SDP1, FMC1, AIM19, RPN2, ARC15, ERG20, QCR8, TPK1, INO1, YAK1, SAG1, OPI3,
MOG1, ATP2, MNS1, NNK1, PRR1, CWP1, YNK1, UGP1, URA6, HFL1, ISA1, REX3, RPS31, ENT2, CCC1, YLR252W, YLR278C, COX8, PUN1, YML131W, TSL1, RPS18B, RPS17A, TAP42, SDD2,
ASI1, SIP5, ALD3, RPS10B, RPS19B, RPS3, PSD1, YGP1, YNL134C, CPT1, NCE103, SIS1, VPS27, RPS19A, DDR2, HSP10, IDH2, GAC1, TUF1, MCP1, FSH3, RPS10A, MBF1, ALD4, PHR1,
YRF1-7, USV1, TYW1, OXR1, CQD1, INA17, SUR1, LSP1, NCE102, KRE6, GPH1, QCR2, SLA1, UGA2, ATP3, YRO2, IST2, YHL009W-B

Systematic name: YIR018W
Product: Yap5p
